MNXR171091: reaction in the MetaNetX namespace

Reaction: N-(9Z-octadecenoyl)-sphing-4-enine (MNXM46121) + cholesteryl 3-beta-D-glucoside (MNXM735338) = beta-D-glucosyl-N-(9Z-octadecenoyl)-sphing-4E-enine (MNXM55043) + cholesterol (MNXM726122)
Mass and charge balanced.
Compounds:
- N-(9Z-octadecenoyl)-sphing-4-enine (MNXM46121; chebi:77996), C36H69NO3, charge 0, SMILES CCCCCCCC/C=C\CCCCCCCC(=O)N[C@@H](CO)[C@H](O)/C=C/CCCCCCCCCCCCC
- cholesteryl 3-beta-D-glucoside (MNXM735338; chebi:17495), C33H56O6, charge 0, SMILES CC(C)CCC[C@@H](C)[C@H]1CC[C@H]2[C@@H]3CC=C4C[C@@H](O[C@@H]5O[C@H](CO)[C@@H](O)[C@H](O)[C@H]5O)CC[C@]4(C)[C@H]3CC[C@]12C
- beta-D-glucosyl-N-(9Z-octadecenoyl)-sphing-4E-enine (MNXM55043; chebi:139140), C42H79NO8, charge 0, SMILES CCCCCCCC/C=C\CCCCCCCC(=O)N[C@@H](CO[C@@H]1O[C@H](CO)[C@@H](O)[C@H](O)[C@H]1O)[C@H](O)/C=C/CCCCCCCCCCCCC
- cholesterol (MNXM726122; chebi:16113), C27H46O, charge 0, SMILES CC(C)CCC[C@@H](C)[C@H]1CC[C@H]2[C@@H]3CC=C4C[C@@H](O)CC[C@]4(C)[C@H]3CC[C@]12C

The same reaction in each source database:
- Rhea 58324: beta-D-glucosyl-N-(9Z-octadecenoyl)-sphing-4E-enine + cholesterol = N-(9Z-octadecenoyl)-sphing-4-enine + cholesteryl 3-beta-D-glucoside
